Escherichia coli K-12 MG1655: enzymatic reactions outside pathways, EC 1.18

Source: EcoCyc

Reactions:
- NADH + 2 oxidized flavorubredoxin => NAD+ + 2 reduced flavorubredoxin + H+ (EC 1.18.1.1; RXN-22001)
   enzyme: NADH:flavorubredoxin reductase, encoded by norW (b2711); cofactors: FAD; Km tellurite 695 µM, NADH 23 µM; evidence: experimental, PMID 11123953, 17181540
- 2 reduced flavorubredoxin + 2 nitric oxide + 2 H+ => 2 oxidized flavorubredoxin + nitrous oxide + H2O (EC 1.18.98; RXN0-2721)
   enzyme: nitric oxide reductase, encoded by norV (b2710); evidence: experimental, PMID 12101220
- 2 reduced ferredoxin + NADP+ + H+ <=> 2 oxidized ferredoxin + NADPH (EC 1.18.1.2; RXN-17897)
   enzyme: ferredoxin-NADP+ reductase, encoded by fpr (b3924); cofactors: FAD; Km an oxidized ferredoxin 11.7 µM; kcat an oxidized ferredoxin 0.15 /s; evidence: experimental, PMID 7042345, 8449868
